Organism: Brucella suis biovar 1 (strain 1330)

Member: Uronate isomerase, gene uxaC (BRA0812), UniProt Q8FVM4, EC 5.3.1.12
  D-glucuronate = D-fructuronate [RHEA:13049]
  aldehydo-D-galacturonate = keto-D-tagaturonate [RHEA:27702]
  Evidence for the pathway: by sequence model
Member: Mannonate dehydratase, gene uxuA (BRA0814), UniProt Q8FVM2, EC 4.2.1.8
  D-mannonate = 2-dehydro-3-deoxy-D-gluconate + H2O [RHEA:20097]
  Cofactors: Fe(2+), Mn(2+)
  Evidence for the pathway: by sequence model

Pathway: pentose and glucuronate interconversion (carbohydrate metabolism) in Brucella suis biovar 1 (strain 1330).
